Pathway figure: Schematic representation of quinolone-mediated lethality
Paper: Contribution of reactive oxygen species to pathways of quinolone-mediated bacterial cell death. Xiuhong Wang, et al. J Antimicrob Chemother. 2010 Mar;65(3):520-524. PMC2818107, Figure 2

Caption: Schematic representation of quinolone-mediated lethality. (a) Complex formed by gyrase interacting with DNA. (b) Quinolones trapping gyrase on DNA; DNA is broken with its ends constrained, which causes inhibition of DNA replication and bacterial growth. (c) First-generation quinolones (nalidixic and oxolinic acids) cause chromosome fragmentation that is blocked by chloramphenicol (CHL), a protein synthesis inhibitor. (d) Chromosome fragmentation stimulates a surge of ROS with hydroxyl radicals as the terminal product. (e) Formation of highly toxic hydroxyl radicals, the end product of an ROS cascade, is blocked by 2,2′-bipyridyl, an iron chelator, and thiourea, a hydroxyl radical scavenger, which prevent cell death. (f) Fluoroquinolones also kill bacterial cells by a protein synthesis-insensitive, ROS-independent chromosome fragmentation pathway that is postulated to occur by gyrase subunit dissociation.
